ppm1g (ZFIN:ZDB-GENE-030425-4)
Organism: Danio rerio
Type: Gene Ontology causal activity model

Annotated activities:
- ppm1g acts causally upstream of or within central nervous system development [PMID 23723158]